Pathway figure: The anthocyanin biosynthetic pathway (adapted from [])
Paper: A Genomic Approach to Study Anthocyanin Synthesis and Flower Pigmentation in Passionflowers. Lilian Cristina Baldon Aizza, et al. J Nucleic Acids. 2011;2011:371517. PMC3137904, F1
Text mining of the figure suggests these Homo sapiens genes: GSTO1, GSTZ1, GSTK1, GSTM4, GSTM5, GSTA4, GSTT2, GSTA2, GSTA3, GSTM2, GSTM3, GSTP1, GSTA5, GSTO2, LYST, GSTT2B, GSTA1, GSTM1

Caption: Schematic representation of the anthocyanin biosynthetic pathway (adapted from []). Enzymes are indicated in red, and classes of compounds are in green. Anthocyanidin is further modified with glycosyl, acyl, or methyl groups, resulting in the “decorated” anthocyanin. In this case, UF3GT is responsible for the glycosylation of anthocyanidins. The proposed anthocyanin biosynthetic pathway for Passiflora edulis is highlighted by the colored background. CHS: chalcone sintase; CHI: chalcone isomerase; F3H: flavanone 3-hydroxylase; F3′H: flavanone 3′-hydroxylase; F3′5′H: flavanone 3′5′-hydroxylase; DFR: dihydroflavonol 4-reductase; LDOX/ANS: leucoanthocyanidin dioxygenase/anthocyanidin synthase; GT: glucosyltransferase; GST: glutathione S-transferase.
